Organism: Botrytis cinerea (strain B05.10) (Noble rot fungus) (Botryotinia fuckeliana)

Member: Elongation factor G, mitochondrial, gene mef1, UniProt A6RLH0
  Location: Mitochondrion
  Function: Mitochondrial GTPase that catalyzes the GTP-dependent ribosomal translocation step during translation elongation. During this step, the ribosome changes from the pre-translocational (PRE) to the post-translocational (POST) state as the newly formed A-site-bound peptidyl-tRNA and P-site-bound deacylated tRNA move to the P and E sites, respectively. Catalyzes the coordinated movement of the two tRNA molecules, the mRNA and conformational changes in the ribosome.
  Evidence for the pathway: by sequence model

Pathway: polypeptide chain elongation (protein biosynthesis) in Botrytis cinerea (strain B05.10) (Noble rot fungus) (Botryotinia fuckeliana).
